One subsystem of Published model iRS1597, a genome-scale metabolic model of Arabidopsis thaliana: 1 reaction and 2 genes.
The model file names no subsystems; reactions are grouped by the subsystem or pathway that their identifiers have in BiGG, VMH, KEGG or MetaCyc, so a group may be only a fragment of its pathway.

1. squalene synthase
   NADPH + H+ + 2 trans,trans-Farnesyl diphosphate => NADP+ + 2 Diphosphate + Squalene  (cytoplasm)
   Genes: SQS1 or SQS2

Genes: SQS1, SQS2

Subsystem: superpathway of ergosterol biosynthesis I